Organism: Homo sapiens

Regulation collected from pathway and interaction resources:
AR (Androgen receptor) regulates transcription of [this gene product] [HTRIdb; PMID 20610535]

Intercellular roles and location: ecm, intracellular, plasma membrane, receptor, secreted, transmembrane

Target: SMPDL3B
Identifier: Q92485
Protein name: Acid sphingomyelinase-like phosphodiesterase 3b